Organism: Homo sapiens

Regulation collected from pathway and interaction resources:
1. IL13 (Interleukin-13) acts on [this complex] [CellChatDB, DLRP, HPMR; PMID 11003391, 11709756, 12704343]
2. IL4 (Interleukin-4) acts on [this complex] [CellChatDB, DLRP, HPMR; PMID 11786020, 7918378, 9130652]

Intercellular roles and location: cell surface, ecm, extracellular, plasma membrane, plasma membrane transmembrane, receptor, transmembrane

Target: IL13RA2+IL4R
Identifier: complex of P24394_Q14627